Organism: Escherichia coli O81 (strain ED1a)

Member: Bifunctional protein GlmU, gene glmU (ECED1_4420), UniProt B7N2G9, EC 2.7.7.23, 2.3.1.157
  alpha-D-glucosamine 1-phosphate + acetyl-CoA = N-acetyl-alpha-D-glucosamine 1-phosphate + CoA + H(+) [RHEA:13725]
  N-acetyl-alpha-D-glucosamine 1-phosphate + UTP + H(+) = UDP-N-acetyl-alpha-D-glucosamine + diphosphate [RHEA:13509]
  Cofactors: Mg(2+)
  Location: Cytoplasm
  Evidence for the pathway: by sequence model

Pathway: LPS lipid A biosynthesis (bacterial outer membrane biogenesis) in Escherichia coli O81 (strain ED1a).
